Pathway: benzoate degradation via CoA ligation
Organism: Burkholderia cepacia (Pseudomonas cepacia)

Class: Xenobiotic degradation

Member: 2-halobenzoate 1,2-dioxygenase large subunit, gene cbdA, UniProt Q51601, EC 1.14.12.13
  a 2-halobenzoate + NADH + O2 + H(+) = a halide anion + catechol + CO2 + NAD(+) [RHEA:53736]
  Cofactors: [2Fe-2S] cluster, Fe(2+)
Member: 2-halobenzoate 1,2-dioxygenase small subunit, gene cbdB, UniProt Q51602, EC 1.14.12.13
  a 2-halobenzoate + NADH + O2 + H(+) = a halide anion + catechol + CO2 + NAD(+) [RHEA:53736]
  Function: Component of 2-halobenzoate dioxygenase multicomponent enzyme system which catalyzes the incorporation of both atoms of molecular oxygen into 2-halobenzoate to form catechol.
Member: 2-halobenzoate 1,2-dioxygenase electron transfer component, gene cbdC, UniProt Q51603, EC 1.18.1.3
  2 reduced [2Fe-2S]-[ferredoxin] + NAD(+) + H(+) = 2 oxidized [2Fe-2S]-[ferredoxin] + NADH [RHEA:16521]
  Cofactors: FAD, [2Fe-2S] cluster
  Function: Electron transfer component of 2-halobenzoate 1,2-dioxygenase system.
